Scheme summarizing the protective effects of miR-27a on LPS-induced acute lung injury via the inhibiting TLR4/MyD88/NFKB activation
PMC6260216

Text mining of the figure suggests these Homo sapiens genes: TLR4, IL1B, MYD88
